Reaction: H2O + beta-L-Aspartyl-glycine <-> Glycine + L-Aspartate (SABIO-RK)

Nostoc sp.: beta-aspartyl-peptidase (EC 3.4.19.5).
  - H2O + beta-L-Aspartyl-glycine => Glycine + L-Aspartate; recombinant; pH 7.4, 35 °C; Vmax/Km(beta-L-Aspartyl-glycine) 0.08667 l g^-1 s^-1, Vmax 4.5e-05 mol s^-1 g^-1, Km(beta-L-Aspartyl-glycine) 0.00052 M
Synechocystis sp.: beta-aspartyl-peptidase (EC 3.4.19.5), sll0422 (P74383). Source: Isoaspartyl dipeptidase activity of plant-type asparaginases (PMID 11988085).
  - beta-L-Aspartyl-glycine + H2O => L-Aspartate + Glycine; recombinant; pH 7.4, 35 °C; Vmax 4e-05 mol s^-1 g^-1, Vmax/Km(beta-L-Aspartyl-glycine) 0.025 l g^-1 s^-1, Km(beta-L-Aspartyl-glycine) 0.0016 M